sep00970 in Staphylococcus epidermidis ATCC 12228
Subsystem of Genome-scale metabolic model of Staphylococcus epidermidis ATCC 12228 (BioModels MODEL2012220002), a genome-scale metabolic model of Staphylococcus epidermidis ATCC 12228. It holds 21 reactions and 22 genes.

reaction | equation | compartment | EC | gene rule | PMID
SERTRS: Seryl-tRNA synthetase | TRNA(Ser) + ATP + L-Serine + H+ => L-Seryl-tRNA(Ser) + AMP + Diphosphate | cytosol | 6.1.1.11 | NP_763562.1 | -
ARGTRS: Arginyl-tRNA synthetase | TRNA(Arg) + L-Arginine + ATP => L-Arginyl-tRNA(Arg) + AMP + Diphosphate + 2 H+ | cytosol | 6.1.1.19 | NP_763935.1 | -
TRPTRS: Tryptophanyl-tRNA synthetase | TRNA(Trp) + ATP + L-Tryptophan => L-Tryptophanyl-tRNA(Trp) + AMP + Diphosphate + 2 H+ | cytosol | 6.1.1.2 | NP_764240.1 | -
PHETRS: Phenylalanyl-tRNA synthetase | TRNA(Phe) + ATP + L-Phenylalanine => L-Phenylalanyl-tRNA(Phe) + AMP + Diphosphate | cytosol | 6.1.1.20 | NP_764386.1 and NP_764387.1 | -
ILETRS: Isoleucyl-tRNA synthetase | TRNA(Ile) + ATP + L-Isoleucine => L-Isoleucyl-tRNA(Ile) + AMP + Diphosphate | cytosol | 6.1.1.5 | NP_764423.1 | -
PROTRS: Prolyl-tRNA synthetase | TRNA(Pro) + ATP + L-Proline => L-Prolyl-tRNA(Pro) + AMP + Diphosphate + H+ | cytosol | 6.1.1.15 | NP_764494.1 | -
ASNTRS: Asparaginyl-tRNA synthetase | TRNA Asn C10H17O10PR2 + L-Asparagine + ATP => L-Asparaginyl-tRNA(Asn) + AMP + Diphosphate + 10 H+ | cytosol | 6.1.1.22 | NP_764697.1 | -
GLYTRS: Glycyl-tRNA synthetase | TRNA(Gly) + ATP + Glycine => Glycyl-tRNA(Gly) + AMP + Diphosphate + 2 H+ | cytosol | 6.1.1.14 | NP_764807.1 | -
ALATRS: Alanyl-tRNA synthetase | TRNA(Ala) + L-Alanine + ATP => L-Alanyl-tRNA(Ala) + AMP + Diphosphate + 9 H+ | cytosol | 6.1.1.7 | NP_764856.1 | -
ASPTRS: Aspartyl-tRNA synthetase | TRNA(Asp) + L-Aspartate + ATP => L-Aspartyl-tRNA(Asp) + AMP + Diphosphate + 30 H+ | cytosol | 6.1.1.12, 6.1.1.23 | NP_764866.1 | -
HISTRS: Histidyl-tRNA synthetase | TRNA(His) + ATP + L-Histidine => L-Histidyl-tRNA(His) + AMP + Diphosphate + 2 H+ | cytosol | 6.1.1.21 | NP_764867.1 | -
VALTRS: Valyl-tRNA synthetase | TRNA(Val) + ATP + L-Valine => L-Valyl-tRNA(Val) + AMP + Diphosphate + 2 H+ | cytosol | 6.1.1.9 | NP_764894.1 | -
THRTRS: Threonyl-tRNA synthetase | TRNA(Thr) + ATP + L-Threonine => L-Threonyl-tRNA(Thr) + AMP + Diphosphate + 2 H+ | cytosol | 6.1.1.3 | NP_764912.1 | -
TYRTRS: Tyrosyl-tRNA synthetase | TRNA(Tyr) + ATP + L-Tyrosine => L-Tyrosyl-tRNA(Tyr) + AMP + Diphosphate + 2 H+ | cytosol | 6.1.1.1 | NP_764961.1 | -
ASNTRAT: Aspartyl-tRNA(Asn) amidotransferase | L-Aspartyl-tRNA(Asn) + ATP + L-Glutamine + H2O => ADP + L-Asparaginyl-tRNA(Asn) + L-Glutamate + 11 H+ + Phosphate | cytosol | 6.3.5.6 | NP_765139.1 and NP_765140.1 and NP_765141.1 | -
GLUTRS: Glutamyl-tRNA synthetase | ATP + L-Glutamate + TRNA (Glu) => AMP + L-Glutamyl-tRNA(Glu) + Diphosphate + 2 H+ | cytosol | 6.1.1.-, 6.1.1.17, 6.1.1.24 | NP_763845.1 | -
GLUTRS_Gln: Glutamyl-tRNA synthetase (Gln) | TRNA(Gln) + ATP + L-Glutamate => L-Glutamyl-tRNA(Gln) + AMP + Diphosphate + 3 H+ | cytosol | 6.1.1.24 | NP_763845.1 | -
GLNTRAT: Glutamyl-tRNA(Gln) amidotransferase | ATP + L-Glutamine + H2O + L-Glutamyl-tRNA(Gln) => L-Glutaminyl-tRNA(Gln) + ADP + L-Glutamate + 36 H+ + Phosphate | cytosol | 6.3.5.7 | NP_765139.1 and NP_765140.1 and NP_765141.1 | -
LYSTRS: Lysyl-tRNA synthetase | TRNA(Lys) + ATP + L-Lysine => L-Lysine-tRNA (Lys) + AMP + Diphosphate | cytosol | 6.1.1.6 | NP_765821.1 | -
METTRS: Methionyl-tRNA synthetase | TRNA(Met) + ATP + L-Methionine => AMP + L-Methionyl-tRNA (Met) + Diphosphate + 3 H+ | cytosol | 6.1.1.10 | NP_765848.1 | -
FMETTRS: Methionyl-tRNA formyltransferase | L-Methionyl-tRNA (Met) + 10-Formyltetrahydrofolate => N-Formylmethionyl-tRNA + 5,6,7,8-Tetrahydrofolate | cytosol | 2.1.2.9 | NP_764446.1 | -